RAD18
Organism: Homo sapiens

Complexes listed under this subunit:
- RAD18 x2 [PDB; PDB:2y43]
- MAGEA4 x2, RAD18 x2 [PDB; PDB:9bd3]
- UBE2A, RAD18 [SPIKE, hu.MAP, hu.MAP2]
- SLF1 x2, RAD18 x2 [PDB; PDB:8ir2, PDB:8ir4]